Pathway figure: In Silico Genomic and Metabolic Atlas of Limosilactobacillus reuteri DSM 20016: An Insight into Human Health
Paper: In Silico Genomic and Metabolic Atlas of Limosilactobacillus reuteri DSM 20016: An Insight into Human Health. Paisleigh Smythe, et al. Microorganisms. 2022 Jul;10(7):1341. PMC9320016, F17

Caption: STRING network map showing the interconnected connections in the vitamin pathways of L. reuteri DSM 20016 (medium confidence, 0.400). Included are that of folate, thiamine, pantothenic acid, riboflavin, biotin, and niacin pathway genes. (https://string-db.org/ (accessed on 10 September 2020)) [].
